Reaction: sucrose (MNXM1104180) [side 1] + phosphoenolpyruvate (MNXM73) [side 2] = pyruvate (MNXM23) [side 2] + sucrose 6(F)-phosphate (MNXM725918) [side 2]
Mass and charge balanced. Transport between compartments.
Compounds:
- sucrose (MNXM1104180; chebi:17992), C12H22O11, charge 0, SMILES OC[C@H]1O[C@@](CO)(O[C@H]2O[C@H](CO)[C@@H](O)[C@H](O)[C@H]2O)[C@@H](O)[C@@H]1O
- phosphoenolpyruvate (MNXM73; chebi:58702), C3H2O6P, charge -3, SMILES C=C(OP(=O)([O-])[O-])C(=O)[O-]
- pyruvate (MNXM23; chebi:15361), C3H3O3, charge -1, SMILES CC(=O)C(=O)[O-]
- sucrose 6(F)-phosphate (MNXM725918; chebi:57723), C12H21O14P, charge -2, SMILES O=P([O-])([O-])OC[C@H]1O[C@@](CO)(O[C@H]2O[C@H](CO)[C@@H](O)[C@H](O)[C@H]2O)[C@@H](O)[C@@H]1O

The same reaction in each source database:
- BiGG: Pyruvate [cytosol] + Sucrose 6-phosphate [cytosol] = Phosphoenolpyruvate [cytosol] + Sucrose C12H22O11 [extracellular]
- BiGG: Pyruvate [cytosol] + Sucrose 6-phosphate [cytosol] = Phosphoenolpyruvate [cytosol] + Sucrose C12H22O11 [periplasm]
- ModelSEED: Phosphoenolpyruvate [inside] + Sucrose [outside] = Pyruvate [inside] + 6-Phosphosucrose [inside]
- VMH: Phosphoenolpyruvate [cytosol] + Sucrose [extracellular] => Pyruvate [cytosol] + Sucrose 6-phosphate [cytosol]
- VMH: Phosphoenolpyruvate [cytosol] + Sucrose [periplasm] => Pyruvate [cytosol] + Sucrose 6-phosphate [cytosol]

Names: Sucrose transport via PEP:Pyr PTS; Sucrose transport via PEP:Pyr (periplasm); sucrose transport via PEP:Pyr PTS; SUCpts; sucrose transport via PEP:Pyr; sucrose-specific PTS system IIBC component; sucrose transport via PEP:Pyr  (periplasm); SUCptspp

Source identifiers: BiGG SUCpts, BiGG SUCptspp, ModelSEED rxn05655, ModelSEED rxn09274, VMH SUCpts, VMH SUCptspp
MetaNetX MNXR146497
